EC 6.3.4.8: imidazoleacetate-phosphoribosyldiphosphate ligase (BRENDA)
Reaction: ATP + imidazole-4-acetate + 5-phosphoribosyl diphosphate = ADP + phosphate + 1-(5-phosphoribosyl)imidazole-4-acetate + diphosphate
Class: Ligases > Forming carbon-nitrogen bonds > Other carbon-nitrogen ligases
Synonyms: 5-Phosphoribosylimidazoleacetate synthetase, Synthetase, phosphoribosylimidazoleacetate
KEGG pathways: Histidine metabolism

Protein in Oryctolagus cuniculus: studied in [Crowley 1964]
Natural substrates and products in Oryctolagus cuniculus: ATP + imidazole-4-acetate + 5-phosphoribosyl diphosphate -> ? [Crowley 1964]
Substrates and products in Oryctolagus cuniculus: ATP + imidazoleacetic acid + 5-phosphoribosyl diphosphate -> ADP + phosphate + 5'-phosphoribosylimidazoleacetate + diphosphate [Crowley 1964]; CTP + imidazoleacetic acid + 5-phosphoribosyl diphosphate -> CDP + phosphate + 5'-phosphoribosylimidazoleacetate + diphosphate [Crowley 1964]; GTP + imidazoleacetic acid + 5-phosphoribosyl diphosphate -> GDP + phosphate + 5'-phosphoribosylimidazoleacetate + diphosphate [Crowley 1964]
KM in Oryctolagus cuniculus: 0.0034 mM for 5-phosphoribosyl diphosphate [Crowley 1964]; 0.218 mM for ATP [Crowley 1964]; 0.372 mM for imidazoleacetate [Crowley 1964]
Specific activity in Oryctolagus cuniculus: 0.00706 µmol/min/mg [Crowley 1964]
Source tissue in Oryctolagus cuniculus: kidney [Crowley 1964]; liver [Crowley 1964]
pH optimum in Oryctolagus cuniculus: 8-8.2 [Crowley 1964]
pH range in Oryctolagus cuniculus: 7.2-9 (pH 7.2: about 50% of maximal activity, pH 9.0: about 25% of maximal activity) [Crowley 1964]
Thermal stability in Oryctolagus cuniculus: 37 °C (labile at) [Crowley 1964]
Stability in Oryctolagus cuniculus: phosphate stabilizes [Crowley 1964]
Storage in Oryctolagus cuniculus: 4°C, 0.001 M mercaptoethanol, 50% loss of activity after 1 week [Crowley 1964]
Purification in Oryctolagus cuniculus: partial [Crowley 1964]

References:
[Crowley 1964] Crowley, G.M. The enzymatic synthesis of 5'-phosphoribosylimidazoleacetic acid (1964), J. Biol. Chem., 239, 2593-2601.